Target: ENG
Organism: Homo sapiens
Identifier: P17813
Protein name: Endoglin

Regulation collected from pathway and interaction resources:
- ACVRL1 (Activin receptor type-1-like) acts on ENG [DIP, HINT, InnateDB, PhosphoSite, Wang, iPTMnet; PMID 10767348, 23868260, 15702480, 16785228, 18333754, 28564608, 20042635]
- TGFBR1 (TGF-beta receptor type-1) activates ENG [Cellinker, Cui2007, HINT, HPRD, InnateDB, NetPath, PhosphoPoint, PhosphoSite, SPIKE, Wang, iPTMnet; PMID 12015308, 24319055, 30761306, 16785228, 23868260]
- TGFB1 (Transforming growth factor beta-1 proprotein) acts on ENG [CellTalkDB, Cellinker, EMBRACE, Fantom5, HPRD, InnateDB, Ramilowski2015, SPIKE, STRING, Wang, connectomeDB2020, iTALK; PMID 12015308, 9872992, 8655583, 16189514]
- ARRB2 (Beta-arrestin-2) acts on ENG [Cellinker, HINT, InnateDB, Wang; PMID 17540773, 18775991, 22940691]
- GDF2 (Growth/differentiation factor 2) acts on ENG [CellTalkDB, Cellinker, Fantom5, IntAct, Ramilowski2015, STRING, Wang, connectomeDB2020, iTALK; PMID 28564608, 31540324, 7068149]
- TGFBR2 (TGF-beta receptor type-2) activates ENG [CancerCellMap, Cui2007, HPRD, InnateDB, NetPath, PhosphoPoint, PhosphoSite, RLIMS-P, SPIKE, Wang, iPTMnet; PMID 12015308, 9872992, 16785228]
- ACVR1 (Activin receptor type-1) acts on ENG [HPRD, PhosphoPoint, SPIKE; PMID 9872992, 16189514]
- ACVR2A (Activin receptor type-2A) acts on ENG [BioGRID, HPRD, PhosphoPoint, Wang; PMID 23967299, 9872992]
- BMP10 (Bone morphogenetic protein 10) acts on ENG [CellTalkDB, Cellinker, EMBRACE, Fantom5, Ramilowski2015, connectomeDB2020, iTALK, talklr; PMID 21737454, 31540324]
- BMP7 (Bone morphogenetic protein 7) acts on ENG [CellTalkDB, Cellinker, EMBRACE, Fantom5, HPRD, Ramilowski2015, SPIKE, connectomeDB2020, iTALK; PMID 9872992, 16189514]
- INHBA (Inhibin beta A chain) acts on ENG [CellTalkDB, EMBRACE, Fantom5, HPRD, Ramilowski2015, SPIKE, connectomeDB2020, iTALK; PMID 9872992, 16189514]
- ITGA2B (Integrin alpha-IIb) acts on ENG [Cellinker; PMID 29080903, 30761306]
- ITGA5 (Integrin alpha-5) acts on ENG [Adhesome, Cellinker; PMID 22940691, 30761306]
- ITGB1 (Integrin beta-1) acts on ENG [Adhesome, Cellinker; PMID 22940691, 30761306]
- ARNT+HIF1A complex acts on ENG [SPIKE; PMID 12228247]
- BMP2 (Bone morphogenetic protein 2) acts on ENG [CellTalkDB, Cellinker, EMBRACE, Fantom5, HPRD, Ramilowski2015, STRING, connectomeDB2020, iTALK; PMID 9872992]
- BMPR1A (Bone morphogenetic protein receptor type-1A) acts on ENG [Cellinker; PMID 9872992]
- BMPR1B (Bone morphogenetic protein receptor type-1B) acts on ENG [Cellinker; PMID 9872992]
- CTTN (Src substrate cortactin) acts on ENG [Cellinker; PMID 31540324]
- FN1 (Fibronectin) acts on ENG [Cellinker; PMID 22940691]
- HYCC2 (Hyccin 2) acts on ENG [Cellinker; PMID 31540324]
- KCNAB1 (Voltage-gated potassium channel subunit beta-1) acts on ENG [Cellinker; PMID 31540324]
- KDR (Vascular endothelial growth factor receptor 2) acts on ENG [Cellinker; PMID 29401587]
- LGALS3 (Galectin-3) acts on ENG [Cellinker, IntAct; PMID 31540324]
- RGS19 (Regulator of G protein signaling 19) acts on ENG [Cellinker; PMID 25125675]
- SCEL (Sciellin) acts on ENG [Cellinker; PMID 31540324]
- SMAP1 (Stromal membrane-associated protein 1) acts on ENG [Cellinker; PMID 31540324]
- SPARC (SPARC) acts on ENG [Cellinker; PMID 21708981]
- SRC (Proto-oncogene tyrosine-protein kinase Src) inhibits ENG [PhosphoSite, SIGNOR; PMID 25070888]
- TGFB2 (Transforming growth factor beta-2 proprotein) acts on ENG [CellTalkDB, Cellinker, EMBRACE, Fantom5, HPRD, Ramilowski2015, connectomeDB2020, iTALK; PMID 12015308]
- TGFB3 (Transforming growth factor beta-3 proprotein) acts on ENG [CellTalkDB, Cellinker, Fantom5, HPRD, Ramilowski2015, Wang, connectomeDB2020, iTALK; PMID 9872992]
- TRIP6 (Thyroid receptor-interacting protein 6) acts on ENG [Adhesome, Cellinker, InnateDB, Wang; PMID 15148318]
- ZYX (Zyxin) acts on ENG [Adhesome, Cellinker, Wang; PMID 15084601]
- Signalling regulators without a cited paper, each activates ENG: ARNT, HIF1A, SMAD3, SMAD4, SMAD7, SP1 [Wang]
- Signalling regulators without a cited paper, each acts on ENG: INHBE [EMBRACE, STRING, iTALK]
- SP1 (Transcription factor Sp1) induces transcription of ENG [ExTRI, GEREDB, SIGNOR, TRRUST, DoRothEA confidence D; PMID 11432852, 12228247, 12433697, 21146604]
- ERG (Transcriptional regulator ERG) induces transcription of ENG [ARACNe-GTEx, ExTRI, NTNU.Curated, SIGNOR, TRRUST, DoRothEA confidence A; PMID 16484587, 19359602, 22235125]
- AR (Androgen receptor) regulates transcription of ENG [HTRIdb; PMID 20610535]
- ARNT (Aryl hydrocarbon receptor nuclear translocator) regulates transcription of ENG [PAZAR; PMID 12228247]
- EGR1 (Early growth response protein 1) induces transcription of ENG [ExTRI, NTNU.Curated, PAZAR, DoRothEA confidence D; PMID 12433697]
- ELF1 (ETS-related transcription factor Elf-1) induces transcription of ENG [ExTRI, NTNU.Curated; PMID 16484587]
- KLF4 (Krueppel-like factor 4) represses transcription of ENG [ExTRI, NTNU.Curated; PMID 15570219]
- KLF6 (Krueppel-like factor 6) induces transcription of ENG [ExTRI, NTNU.Curated; PMID 12433697]
- Transcription factors without a cited paper, each regulates transcription of ENG: HIF1A [PAZAR, TFe, DoRothEA confidence A]
- hsa-miR-342-5p targets the mRNA of ENG [miRTarBase; PMID 26857067]
- Small molecules without a cited paper, each acts on ENG: 126941 [CancerDrugsDB]
- Phosphorylation at Tyr612 by SRC [PhosphoSite, SIGNOR; PMID 25070888]
- Phosphorylation at Tyr614 by SRC [PhosphoSite, SIGNOR; PMID 25070888]
- Phosphorylation at Ser634 by TGFBR2 [PhosphoSite]
- Phosphorylation at Ser635 by TGFBR2 [PhosphoSite, RLIMS-P; PMID 16785228]
- Phosphorylation at Thr640 by ACVRL1 [PhosphoSite]
- Phosphorylation at Ser646 by ACVRL1 [PhosphoSite]; TGFBR1 [PhosphoSite]
- Phosphorylation at Ser649 by ACVRL1 [PhosphoSite]; TGFBR1 [PhosphoSite]
- Phosphorylation at Thr654 by ACVRL1 [PhosphoSite]
- Binding partners, no direction known: ENG [HINT, HPRD, NetPath; PMID 15806144, 28564608, 9872992]; TGFBR3 [HPRD, InnateDB; PMID 12568406, 16785228]

Intercellular roles and location: adhesion, cell adhesion, cell surface, extracellular, intracellular, ligand regulator, matrix adhesion, plasma membrane, plasma membrane transmembrane, receptor regulator, transmembrane, transmembrane predicted
NetPath pathways: Transforming growth factor beta (TGF-beta) receptor